Triosephosphate isomerase (gene TPIA, UniProt Q1JMR2, HMDBP13067); also called TIM, TPI, Triose-phosphate isomerase

Organism: Streptococcus pyogenes MGAS9429
EC: 5.3.1.1
Specific function: Involved in the gluconeogenesis. Catalyzes stereospecifically the conversion of dihydroxyacetone phosphate (DHAP) to D-glyceraldehyde-3-phosphate (G3P).
Domains: TIM (PF00121)

Reactions
Glyceraldehyde 3-phosphate = Dihydroxyacetone phosphate (experimental data; R01015)

Pathways
Biosynthesis of amino acids (map01230); Biosynthesis of secondary metabolites (map01110); Carbon metabolism (map01200); Fructose and mannose metabolism (map00051); gluconeogenesis; glycolysis; Glycolysis / Gluconeogenesis (map00010); Inositol phosphate metabolism (map00562); Microbial metabolism in diverse environments (map01120)

Gene Ontology
Biological process: glycolysis; gluconeogenesis
Cellular component: cytoplasm
Molecular function: triose-phosphate isomerase activity

References
PMID 16636287